Pathway figure: Homocysteine (Hcy) metabolic pathway
Paper: Homocysteine Increases Tau Phosphorylation, Truncation and Oligomerization. Norimichi Shirafuji, et al. Int J Mol Sci. 2018 Mar;19(3):891. PMC5877752, F1
Possible Homo sapiens genes, matched automatically to the figure's text: VIT, HLA-DRB1, MTHFR
Possible Mus musculus genes, matched automatically to the figure's text: Vit, thf, Mthfr, hf

Caption: Homocysteine (Hcy) metabolic pathway. Folate and vitamin B12 are cofactors in one carbone metabolism, during which they promote the remethylation of homocysteine. Vitamin B12 and folate deficiency inhibits metabolism from Hcy to methionine and causes hyperhomocysteinemia (HHCy). Vitamin B6 deficiency also inhibits the conversion of Hcy to cystathionine and causes hyperhomocysteinemia. SAM: S-adenosylmethionine; SAH: S-adenosylhomocysteine; Hcy: homocysteine; Vit B6: vitamin B6, Vit B12: vitamin B12; MTHFR: 5, 10-methylenetetrahydrofolate reductase; MS: methionine synthase; THF: tetrahydrofolate.
